Possible CO dimerization mechanism and formation of C2 products in the electrochemical reduction of CO2 on Cu
Electrochemical CO2 Reduction Using Copper–Zinc and Copper–Bismuth Catalysts: Mechanistic Insights and Design Perspectives. Elías Mardones‐Herrera, et al. Chem Rec. 2025 Oct 06;25(12). PMC12706546, F4

Possible CO dimerization mechanism and formation of C2 products in the electrochemical reduction of CO2 on Cu. a) *CO + *CO dimerization to form *C2O2 − b) CO dimerization pathway on Cu surface, leading to the formation of key intermediates. c) Direct binding of CO to the Cu surface in CO dimerization. d) Protonation of intermediates (*CO–COH and *COCHO), promoting ethylene formation. e) Formation of *CHO intermediate. f) Coupling of *CO and *CHO intermediates. g) Further reduction of *COCHO to *COCH2OH, leading to C2H4 formation. h) Glyoxal (C2H2O2) is an intermediate. i) Glycoaldehyde (C2H4O2) intermediate. j) Vinyl alcohol or acetaldehyde intermediates leading to ethanol formation. Adapted with permission.[ 50 ] Copyright 2020, Wiley‐VCH GmbH & Co. KGaA. Reproduced with permission under the STM Permissions Guidelines
